Selenocysteinyl-tRNA(Sec) biosynthesis in Chlamydia trachomatis serovar A (strain ATCC VR-571B / DSM 19440 / HAR-13)

Class: Aminoacyl-tRNA biosynthesis

Sub-pathway: L-seryl-tRNA(Sec) from L-serine and tRNA(Sec)
Step 1 of 1: Serine--tRNA ligase, gene serS (CTA_0791), UniProt Q3KKW5, EC 6.1.1.11
  tRNA(Ser) + L-serine + ATP = L-seryl-tRNA(Ser) + AMP + diphosphate + H(+) [RHEA:12292]
  tRNA(Sec) + L-serine + ATP = L-seryl-tRNA(Sec) + AMP + diphosphate + H(+) [RHEA:42580]
  Location: Cytoplasm
  Function: Catalyzes the attachment of serine to tRNA(Ser). Is also able to aminoacylate tRNA(Sec) with serine, to form the misacylated tRNA L-seryl-tRNA(Sec), which will be further converted into selenocysteinyl-tRNA(Sec).
  Evidence for the pathway: by sequence model
